Larocque2014 - Metabolic reconstruction of Clostridium difficile pathogenic strain 630 (iMLTC806cdf) (BioModels MODEL1409240004): Channel-type facilitator
Organism: Clostridioides difficile 630
6 reactions.

reaction | equation | compartment | EC | gene rule | PMID
magnesium transporter | Mg2+ [extracellular] → Mg2+ [cytosol] | several | - | - | -
potassium:H+ antiporter | H+ [cytosol] + K+ [extracellular] → H+ [extracellular] + K+ [cytosol] | several | - | - | -
Formate transport | formate [extracellular] ⇌ formate [cytosol] | several | - | - | -
nitrite transporter | nitrite [extracellular] → nitrite [cytosol] | several | - | - | -
potassium ion chanel | K+ [extracellular] → K+ [cytosol] | several | - | - | -
zinc transporter | Zn2+ [extracellular] → Zn2+ [cytosol] | several | - | - | -